# CDK7
Organism: Homo sapiens

Complexes listed under this subunit:
- CDK7, MNAT1 [PDB; PDB:8p7l]
- CDK7 x4 [PDB; PDB:8r9o, PDB:8r9u, PDB:8r9s, PDB:1ua2, PDB:8r9b, PDB:8p4z]